Estradiol (part 10 of 14)
Rattus norvegicus, Comparative Toxicogenomics Database, MeSH D004958

- [estradiol 3-benzoate co-treated with [Testosterone co-treated with Estradiol]] results in increased expression of PLS1 mRNA (PMID 32741896)
- [estradiol 3-benzoate co-treated with [Testosterone co-treated with Estradiol]] results in increased expression of PLTP mRNA (PMID 32741896)
- [estradiol 3-benzoate co-treated with [Testosterone co-treated with Estradiol]] results in increased expression of PLXDC2 mRNA (PMID 32741896)
- [estradiol 3-benzoate co-treated with [Testosterone co-treated with Estradiol]] results in increased expression of PLXNB3 mRNA (PMID 32741896)
- [bisphenol A co-treated with Estradiol] results in decreased expression of PM20D1 mRNA (PMID 26496021)
- [estradiol 3-benzoate co-treated with [Testosterone co-treated with Estradiol]] results in increased expression of PMAIP1 mRNA (PMID 32741896)
- [estradiol 3-benzoate co-treated with [Testosterone co-treated with Estradiol]] results in increased expression of PMP22 mRNA (PMID 32741896)
- [estradiol 3-benzoate co-treated with [Testosterone co-treated with Estradiol]] results in increased expression of PNMA8B mRNA (PMID 32741896)
- [estradiol 3-benzoate co-treated with [Testosterone co-treated with Estradiol]] results in increased expression of PODNL1 mRNA (PMID 32741896)
- [bisphenol A co-treated with Estradiol] results in increased expression of POF1B mRNA (PMID 26496021)
- [bisphenol A co-treated with Estradiol] results in increased expression of POLE2 mRNA (PMID 26496021)
- [bisphenol A co-treated with Estradiol] results in decreased expression of POLR2C mRNA (PMID 26496021)
- Estradiol affects the reaction [Dronabinol results in increased expression of POMC mRNA] (PMID 11528220)
- [bisphenol A co-treated with Estradiol] results in decreased expression of POMT1 mRNA (PMID 26496021)
- [Estradiol co-treated with Plant Preparations] results in decreased expression of PON1 mRNA (PMID 26945725)
- [bisphenol A co-treated with Estradiol] results in increased expression of PON2 mRNA (PMID 26496021)
- [estradiol 3-benzoate co-treated with [Testosterone co-treated with Estradiol]] results in increased expression of POSTN mRNA (PMID 32741896)
- [estradiol 3-benzoate co-treated with [Testosterone co-treated with Estradiol]] results in decreased expression of POU2AF3 mRNA (PMID 32741896)
- [estradiol 3-benzoate co-treated with [Testosterone co-treated with Estradiol]] results in increased expression of POU2F2 mRNA (PMID 32741896)
- [bisphenol A co-treated with Estradiol] results in increased expression of PPAP2A mRNA (PMID 26496021)
- [alpha-Tocopherol co-treated with beta-Tocopherol co-treated with gamma-Tocopherol co-treated with delta-tocopherol] affects the reaction [Estradiol affects the expression of PPARG mRNA] (PMID 22389237)
- [alpha-Tocopherol co-treated with beta-Tocopherol co-treated with gamma-Tocopherol co-treated with delta-tocopherol] affects the reaction [Estradiol affects the expression of PPARG protein] (PMID 22389237)
- [bisphenol A co-treated with Estradiol] results in decreased expression of PPAT mRNA (PMID 26496021)
- [bisphenol A co-treated with Estradiol] results in decreased expression of PPFIBP1 mRNA (PMID 26496021)
- [estradiol 3-benzoate co-treated with [Testosterone co-treated with Estradiol]] results in increased expression of PPM1N mRNA (PMID 32741896)
- [bisphenol A co-treated with Estradiol] results in decreased expression of PPP1R14B mRNA (PMID 26496021)
- [bisphenol A co-treated with Estradiol] results in increased expression of PPP1R14C mRNA (PMID 26496021)
- [estradiol 3-benzoate co-treated with [Testosterone co-treated with Estradiol]] results in increased expression of PPP1R16B mRNA (PMID 32741896)
- [bisphenol A co-treated with Estradiol] results in increased expression of PPP1R3B mRNA (PMID 26496021)
- 2,3-dioxo-6-nitro-7-sulfamoylbenzo(f)quinoxaline inhibits the reaction [Estradiol results in increased expression of PPP1R9B protein] (PMID 17443789)
- PTGER1 mutant form inhibits the reaction [Estradiol results in increased expression of PPP1R9B protein] (PMID 17408863)
- PTGER4 mutant form inhibits the reaction [Estradiol results in increased expression of PPP1R9B protein] (PMID 17408863)
- [bisphenol A co-treated with Estradiol] results in increased expression of PPP2R2C mRNA (PMID 26496021)
- [bisphenol A co-treated with Estradiol] results in increased expression of PPP4R3C mRNA (PMID 26496021)
- [estradiol 3-benzoate co-treated with [Testosterone co-treated with Estradiol]] results in increased expression of PRAM1 mRNA (PMID 32741896)
- [estradiol 3-benzoate co-treated with [Testosterone co-treated with Estradiol]] results in increased expression of PRC1 mRNA (PMID 32741896)
- [estradiol 3-benzoate co-treated with [Testosterone co-treated with Estradiol]] results in increased expression of PRDM10 mRNA (PMID 32741896)
- [bisphenol A co-treated with Estradiol] results in increased expression of PRDM9 mRNA (PMID 26496021)
- [Medroxyprogesterone Acetate co-treated with Estradiol] affects the expression of PRDX5 (PMID 21159850)
- [estradiol 3-benzoate co-treated with [Testosterone co-treated with Estradiol]] results in increased expression of PRF1 mRNA (PMID 32741896)
- [estradiol 3-benzoate co-treated with [Testosterone co-treated with Estradiol]] results in increased expression of PRG2 mRNA (PMID 32741896)
- [bisphenol A co-treated with Estradiol] results in increased expression of PRG3 mRNA (PMID 26496021)
- [bisphenol A co-treated with Estradiol] results in decreased expression of PRKAA2 mRNA (PMID 26496021)
- [bisphenol A co-treated with Estradiol] results in decreased expression of PRKCA mRNA (PMID 26496021)
- [bisphenol A co-treated with Estradiol] results in decreased expression of PRKX mRNA (PMID 26496021)
- 2-(2-amino-3-methoxyphenyl)-4H-1-benzopyran-4-one inhibits the reaction [Estradiol results in increased secretion of PRL protein] (PMID 17909072)
- [9,10-Dimethyl-1,2-benzanthracene co-treated with Estradiol] results in increased secretion of PRL protein (PMID 3141044)
- bisphenol S inhibits the reaction [Estradiol results in increased secretion of PRL protein] (PMID 23458715)
- Bromocriptine inhibits the reaction [Estradiol results in increased expression of PRL protein] (PMID 6477585)
- [Estradiol co-treated with Progesterone co-treated with Hydrocortisone co-treated with PRL protein] affects the metabolism of 9,10-Dimethyl-1,2-benzanthracene (PMID 8674863)
- Estradiol inhibits the reaction [Bromocriptine results in decreased secretion of PRL protein] (PMID 12824819)
- Estradiol inhibits the reaction [Resveratrol results in decreased expression of PRL protein] (PMID 22104698)
- Estradiol inhibits the reaction [TRH protein results in increased secretion of PRL protein] (PMID 29305326)
- Estradiol results in increased expression of and results in increased secretion of PRL protein (PMID 17909072)
- Estriol promotes the reaction [Estradiol results in increased expression of PRL mRNA] (PMID 7306549)
- [Ethanol co-treated with Estradiol] affects the splicing of PRL mRNA (PMID 12824819)
- Ethanol promotes the reaction [Estradiol results in increased expression of PRL mRNA] (PMID 12824819)
- Ethanol promotes the reaction [Estradiol results in increased secretion of PRL protein] (PMID 29769550)
- Fulvestrant inhibits the reaction [Estradiol results in increased expression of and results in increased secretion of PRL protein] (PMID 17909072)
- Nifedipine inhibits the reaction [Estradiol results in increased secretion of PRL protein] (PMID 15811834)
- Pergolide inhibits the reaction [Estradiol results in increased secretion of PRL protein] (PMID 40070087)
- Progesterone inhibits the reaction [Estradiol results in decreased expression of PRL mRNA] (PMID 22785235)
- Resveratrol inhibits the reaction [Estradiol results in increased expression of PRL protein] (PMID 24669252)
- rotigotine inhibits the reaction [Estradiol results in increased secretion of PRL protein] (PMID 40070087)
- Tamoxifen inhibits the reaction [Estradiol results in increased expression of PRL mRNA] (PMID 7306549)
- Tamoxifen inhibits the reaction [Estradiol results in increased expression of PRL protein] (PMID 7306549)
- Tetrachlorodibenzodioxin inhibits the reaction [Estradiol results in increased expression of PRL mRNA] (PMID 21187122)
- [Progesterone co-treated with Estradiol] results in decreased expression of PRLR mRNA (PMID 16107292)
- bisphenol A inhibits the reaction [Estradiol results in decreased expression of PRM2 mRNA] (PMID 27174447)
- [estradiol 3-benzoate co-treated with [Testosterone co-treated with Estradiol]] results in decreased expression of PRMT8 mRNA (PMID 32741896)
- [Testosterone co-treated with Estradiol] results in increased expression of PRP2L1 mRNA (PMID 32741896)
- [estradiol 3-benzoate co-treated with [Testosterone co-treated with Estradiol]] results in increased expression of PRR16 mRNA (PMID 32741896)
- [estradiol 3-benzoate co-treated with [Testosterone co-treated with Estradiol]] results in increased expression of PRR7 mRNA (PMID 32741896)
- [estradiol 3-benzoate co-treated with [Testosterone co-treated with Estradiol]] results in increased expression of PRSS12 mRNA (PMID 32741896)
- [bisphenol A co-treated with Estradiol] results in decreased expression of PRXL2C mRNA (PMID 26496021)
- [estradiol 3-benzoate co-treated with [Testosterone co-treated with Estradiol]] results in increased expression of PSAPL1 mRNA (PMID 32741896)
- [bisphenol A co-treated with Estradiol] results in decreased expression of PSAT1 mRNA (PMID 26496021)
- [estradiol 3-benzoate co-treated with [Testosterone co-treated with Estradiol]] results in decreased expression of PSAT1 mRNA (PMID 32741896)
- [bisphenol A co-treated with Estradiol] results in decreased expression of PSMA6 mRNA (PMID 26496021)
- [estradiol 3-benzoate co-treated with [Testosterone co-treated with Estradiol]] results in increased expression of PSMB8 mRNA (PMID 32741896)
- [bisphenol A co-treated with Estradiol] results in decreased expression of PSMD5 mRNA (PMID 26496021)
- [bisphenol A co-treated with Estradiol] results in decreased expression of PSMD6 mRNA (PMID 26496021)
- [estradiol 3-benzoate co-treated with [Testosterone co-treated with Estradiol]] results in increased expression of PSTPIP1 mRNA (PMID 32741896)
- [estradiol 3-benzoate co-treated with [Testosterone co-treated with Estradiol]] results in increased expression of PTAFR mRNA (PMID 32741896)
- [bisphenol A co-treated with Estradiol] results in increased expression of PTBP3 mRNA (PMID 26496021)
- [Estradiol co-treated with Norepinephrine] results in decreased expression of PTEN mRNA (PMID 16954335)
- [bisphenol A co-treated with Estradiol] results in increased expression of PTGDR mRNA (PMID 26496021)
- [estradiol 3-benzoate co-treated with [Testosterone co-treated with Estradiol]] results in increased expression of PTGDR mRNA (PMID 32741896)
- [Estradiol co-treated with Progesterone] results in increased expression of PTGER1 protein (PMID 22257560)
- Estradiol inhibits the reaction [Paraquat results in increased expression of PTGER1 protein] (PMID 32738378)
- [estradiol 3-benzoate co-treated with [Testosterone co-treated with Estradiol]] results in increased expression of PTGER2 mRNA (PMID 32741896)
- Estradiol inhibits the reaction [Paraquat results in decreased expression of PTGER2 protein] (PMID 32738378)
- [Estradiol co-treated with Progesterone] results in increased expression of PTGER3 protein (PMID 22257560)
- Estradiol inhibits the reaction [Paraquat results in increased expression of PTGER3 protein] (PMID 32738378)
- Estradiol affects the localization of and results in decreased expression of PTGFR protein (PMID 23664861)
- [alpha-Tocopherol co-treated with beta-Tocopherol co-treated with gamma-Tocopherol co-treated with delta-tocopherol] affects the reaction [Estradiol affects the expression of PTGS2 protein] (PMID 22389237)
- [estradiol 3-benzoate co-treated with [Testosterone co-treated with Estradiol]] results in increased expression of PTGS2 mRNA (PMID 32741896)
- [Estradiol co-treated with 9,10-Dimethyl-1,2-benzanthracene] results in increased expression of PTGS2 protein (PMID 16891317)
- Estradiol inhibits the reaction [Lipopolysaccharides results in increased secretion of PTGS2 protein] (PMID 21127968)
- Estradiol inhibits the reaction [Paraquat results in increased expression of PTGS2 protein] (PMID 32738378)
- [bisphenol A co-treated with Estradiol] results in increased expression of PTN mRNA (PMID 26496021)
- [bisphenol A co-treated with Estradiol] results in increased expression of PTP4A1L1 mRNA (PMID 26496021)
- [estradiol 3-benzoate co-treated with [Testosterone co-treated with Estradiol]] results in decreased expression of PTPN13 mRNA (PMID 32741896)
- [bisphenol A co-treated with Estradiol] results in increased expression of PTPN18 mRNA (PMID 26496021)
- [estradiol 3-benzoate co-treated with [Testosterone co-treated with Estradiol]] results in increased expression of PTPN22 mRNA (PMID 32741896)
- [estradiol 3-benzoate co-treated with [Testosterone co-treated with Estradiol]] results in increased expression of PTPRC mRNA (PMID 32741896)
- [estradiol 3-benzoate co-treated with [Testosterone co-treated with Estradiol]] results in increased expression of PTPRE mRNA (PMID 32741896)
- [bisphenol A co-treated with Estradiol] results in increased expression of PTPRN2 mRNA (PMID 26496021)
- [estradiol 3-benzoate co-treated with [Testosterone co-treated with Estradiol]] results in increased expression of PTPRO mRNA (PMID 32741896)
- [Estradiol co-treated with Plant Preparations] results in decreased expression of PTPRU mRNA (PMID 26945725)
- [estradiol 3-benzoate co-treated with [Testosterone co-treated with Estradiol]] results in increased expression of PTTG1 mRNA (PMID 32741896)
- [estradiol 3-benzoate co-treated with [Testosterone co-treated with Estradiol]] results in increased expression of PVRIG mRNA (PMID 32741896)
- [bisphenol A co-treated with Estradiol] results in increased expression of PWWP3B mRNA (PMID 26496021)
- [estradiol 3-benzoate co-treated with [Testosterone co-treated with Estradiol]] results in increased expression of PXDN mRNA (PMID 32741896)
- [bisphenol A co-treated with Estradiol] results in decreased expression of PXYLP1 mRNA (PMID 26496021)
- [bisphenol A co-treated with Estradiol] results in decreased expression of PYCR1 mRNA (PMID 26496021)
- [bisphenol A co-treated with Estradiol] results in increased expression of PYGL mRNA (PMID 26496021)
- [estradiol 3-benzoate co-treated with [Testosterone co-treated with Estradiol]] results in decreased expression of PYM1 mRNA (PMID 32741896)
- [bisphenol A co-treated with Estradiol] results in increased expression of QPRT mRNA (PMID 26496021)
- [estradiol 3-benzoate co-treated with [Testosterone co-treated with Estradiol]] results in increased expression of QPRT mRNA (PMID 32741896)
- [bisphenol A co-treated with Estradiol] results in decreased expression of RAB13 mRNA (PMID 26496021)
- [bisphenol A co-treated with Estradiol] results in decreased expression of RAB27A mRNA (PMID 26496021)
- [bisphenol A co-treated with Estradiol] results in increased expression of RAB27B mRNA (PMID 26496021)
- [estradiol 3-benzoate co-treated with [Testosterone co-treated with Estradiol]] results in increased expression of RAB32 mRNA (PMID 32741896)
- [bisphenol A co-treated with Estradiol] results in decreased expression of RAB34 mRNA (PMID 26496021)
- [estradiol 3-benzoate co-treated with [Testosterone co-treated with Estradiol]] results in increased expression of RAB37 mRNA (PMID 32741896)
- [bisphenol A co-treated with Estradiol] results in decreased expression of RAB40C mRNA (PMID 26496021)
- [estradiol 3-benzoate co-treated with [Testosterone co-treated with Estradiol]] results in increased expression of RAB42 mRNA (PMID 32741896)
- [bisphenol A co-treated with Estradiol] results in decreased expression of RAB4A mRNA (PMID 26496021)
- [bisphenol A co-treated with Estradiol] results in increased expression of RAB8B mRNA (PMID 26496021)
- [bisphenol A co-treated with Estradiol] results in decreased expression of RABL6 mRNA (PMID 26496021)
- Dizocilpine Maleate inhibits the reaction [Estradiol results in increased expression of RAC1 protein] (PMID 24231043)
- U 0126 inhibits the reaction [Estradiol results in increased expression of RAC1 protein] (PMID 24231043)
- [estradiol 3-benzoate co-treated with [Testosterone co-treated with Estradiol]] results in increased expression of RAC2 mRNA (PMID 32741896)
- [bisphenol A co-treated with Estradiol] results in decreased expression of RACK1 mRNA (PMID 26496021)
- [estradiol 3-benzoate co-treated with [Testosterone co-treated with Estradiol]] results in decreased expression of RAD54B mRNA (PMID 32741896)
- [bisphenol A co-treated with Estradiol] results in increased expression of RAMP2 mRNA (PMID 26496021)
- [estradiol 3-benzoate co-treated with [Testosterone co-treated with Estradiol]] results in increased expression of RAMP3 mRNA (PMID 32741896)
- [estradiol 3-benzoate co-treated with [Testosterone co-treated with Estradiol]] results in increased expression of RARRES1 mRNA (PMID 32741896)
- RARRES2 protein promotes the reaction [Dihydrotestosterone results in decreased abundance of Estradiol] (PMID 22948218)
- RARRES2 protein results in decreased abundance of Estradiol (PMID 22948218)
- [estradiol 3-benzoate co-treated with [Testosterone co-treated with Estradiol]] results in increased expression of RASA3 mRNA (PMID 32741896)
- [estradiol 3-benzoate co-treated with [Testosterone co-treated with Estradiol]] results in increased expression of RASA4 mRNA (PMID 32741896)
- [bisphenol A co-treated with Estradiol] results in increased expression of RASD1 mRNA (PMID 26496021)
- [estradiol 3-benzoate co-treated with [Testosterone co-treated with Estradiol]] results in increased expression of RASD1 mRNA (PMID 32741896)
- [bisphenol A co-treated with Estradiol] results in increased expression of RASEF mRNA (PMID 26496021)
- [estradiol 3-benzoate co-treated with [Testosterone co-treated with Estradiol]] results in increased expression of RASGRP4 mRNA (PMID 32741896)
- [Estradiol co-treated with Plant Preparations] results in decreased expression of RASSF6 mRNA (PMID 26945725)
- [estradiol 3-benzoate co-treated with [Testosterone co-treated with Estradiol]] results in increased expression of RATNP-3B mRNA (PMID 32741896)
- [Testosterone co-treated with Estradiol] results in increased expression of RAVER2 mRNA (PMID 32741896)
- Fulvestrant inhibits the reaction [Estradiol results in increased expression of RB1 mRNA] (PMID 36931579)
- Estradiol promotes the reaction [Estrogens deficiency results in decreased expression of RBFOX3 protein] (PMID 30565903)
- [bisphenol A co-treated with Estradiol] results in decreased expression of RBM34 mRNA (PMID 26496021)
- [bisphenol A co-treated with Estradiol] results in decreased expression of RBP1 mRNA (PMID 26496021)
- [Estradiol co-treated with Plant Preparations] results in increased expression of RBP2 mRNA (PMID 26945725)
- [bisphenol A co-treated with Estradiol] results in increased expression of RBP7 mRNA (PMID 26496021)
- [Testosterone co-treated with Estradiol] results in increased expression of RBP7 mRNA (PMID 32741896)
- [bisphenol A co-treated with Estradiol] results in decreased expression of RCC2 mRNA (PMID 26496021)
- [bisphenol A co-treated with Estradiol] results in decreased expression of RDX mRNA (PMID 26496021)
- [Estradiol co-treated with Plant Preparations] results in increased expression of REG3B mRNA (PMID 26945725)
- [estradiol 3-benzoate co-treated with [Testosterone co-treated with Estradiol]] results in increased expression of REG3G mRNA (PMID 32741896)
- [Estradiol co-treated with Plant Preparations] results in increased expression of REG3G mRNA (PMID 26945725)
- Eicosapentaenoic Acid inhibits the reaction [Estradiol results in increased expression of RELA protein] (PMID 36774993)
- Estradiol promotes the reaction [TERT protein binds to RELA protein] (PMID 15590986)
- [estradiol 3-benzoate co-treated with [Testosterone co-treated with Estradiol]] results in increased expression of RELT mRNA (PMID 32741896)
- [bisphenol A co-treated with Estradiol] results in decreased expression of RERG mRNA (PMID 26496021)
- [bisphenol A co-treated with Estradiol] results in increased expression of RETNLG mRNA (PMID 26496021)
- [estradiol 3-benzoate co-treated with [Testosterone co-treated with Estradiol]] results in increased expression of RETNLG mRNA (PMID 32741896)
- [bisphenol A co-treated with Estradiol] results in increased expression of RETREG1 mRNA (PMID 26496021)
- [estradiol 3-benzoate co-treated with [Testosterone co-treated with Estradiol]] results in increased expression of RFLNA mRNA (PMID 32741896)
- [estradiol 3-benzoate co-treated with [Testosterone co-treated with Estradiol]] results in increased expression of RFTN1 mRNA (PMID 32741896)
- [bisphenol A co-treated with Estradiol] results in increased expression of RGD1559575 mRNA (PMID 26496021)
- [estradiol 3-benzoate co-treated with [Testosterone co-treated with Estradiol]] results in increased expression of RGD1559575 mRNA (PMID 32741896)
- [bisphenol A co-treated with Estradiol] results in increased expression of RGD1564480 mRNA (PMID 26496021)
- [estradiol 3-benzoate co-treated with [Testosterone co-treated with Estradiol]] results in increased expression of RGD2301395 mRNA (PMID 32741896)
- [estradiol 3-benzoate co-treated with [Testosterone co-treated with Estradiol]] results in increased expression of RGS10 mRNA (PMID 32741896)
- [estradiol 3-benzoate co-treated with [Testosterone co-treated with Estradiol]] results in increased expression of RGS13 mRNA (PMID 32741896)
- [estradiol 3-benzoate co-treated with [Testosterone co-treated with Estradiol]] results in increased expression of RGS14 mRNA (PMID 32741896)
- [estradiol 3-benzoate co-treated with [Testosterone co-treated with Estradiol]] results in increased expression of RGS18 mRNA (PMID 32741896)
- [Amphetamine co-treated with Estradiol] affects the expression of RGS9 mRNA (PMID 17493623)
- [Amphetamine co-treated with Estradiol] affects the expression of RGS9 protein (PMID 17493623)
- [bisphenol A co-treated with Estradiol] results in decreased expression of RGSL1 mRNA (PMID 26496021)
- [bisphenol A co-treated with Estradiol] results in decreased expression of RGSL2H mRNA (PMID 26496021)
- Dizocilpine Maleate inhibits the reaction [Estradiol results in decreased expression of RHOA protein] (PMID 24231043)
- U 0126 inhibits the reaction [Estradiol results in decreased expression of RHOA protein] (PMID 24231043)
- [estradiol 3-benzoate co-treated with [Testosterone co-treated with Estradiol]] results in increased expression of RHOX5 mRNA (PMID 32741896)
- [estradiol 3-benzoate co-treated with [Testosterone co-treated with Estradiol]] results in increased expression of RIGI mRNA (PMID 32741896)
- [estradiol 3-benzoate co-treated with [Testosterone co-treated with Estradiol]] results in increased expression of RIPK3 mRNA (PMID 32741896)
- [estradiol 3-benzoate co-treated with [Testosterone co-treated with Estradiol]] results in increased expression of RIPOR2 mRNA (PMID 32741896)
- [bisphenol A co-treated with Estradiol] results in decreased expression of RLIG1 mRNA (PMID 26496021)
- [estradiol 3-benzoate co-treated with [Testosterone co-treated with Estradiol]] results in increased expression of RNASE1 mRNA (PMID 32741896)
- [bisphenol A co-treated with Estradiol] results in increased expression of RNASE1L1 mRNA (PMID 26496021)
- [estradiol 3-benzoate co-treated with [Testosterone co-treated with Estradiol]] results in increased expression of RNASE1L1 mRNA (PMID 32741896)
- [Testosterone co-treated with Estradiol] results in increased expression of RNF128 mRNA (PMID 32741896)
- [bisphenol A co-treated with Estradiol] results in decreased expression of RNF148 mRNA (PMID 26496021)
- [bisphenol A co-treated with Estradiol] results in decreased expression of RNF149 mRNA (PMID 26496021)
- [bisphenol A co-treated with Estradiol] results in decreased expression of RNF149L1 mRNA (PMID 26496021)
- [estradiol 3-benzoate co-treated with [Testosterone co-treated with Estradiol]] results in decreased expression of RNF180 mRNA (PMID 32741896)
- [bisphenol A co-treated with Estradiol] results in increased expression of RNF186 mRNA (PMID 26496021)
- [bisphenol A co-treated with Estradiol] results in increased expression of RNF208 mRNA (PMID 26496021)
- [bisphenol A co-treated with Estradiol] results in decreased expression of RORA mRNA (PMID 26496021)
- [bisphenol A co-treated with Estradiol] results in decreased expression of RPA3 mRNA (PMID 26496021)
- [bisphenol A co-treated with Estradiol] results in increased expression of RPE65 mRNA (PMID 26496021)
- [bisphenol A co-treated with Estradiol] results in decreased expression of RPL11 mRNA (PMID 26496021)
- [bisphenol A co-treated with Estradiol] results in decreased expression of RPL14 mRNA (PMID 26496021)
- [bisphenol A co-treated with Estradiol] results in decreased expression of RPL18 mRNA (PMID 26496021)
- [bisphenol A co-treated with Estradiol] results in decreased expression of RPL23 mRNA (PMID 26496021)
- [bisphenol A co-treated with Estradiol] results in decreased expression of RPL27 mRNA (PMID 26496021)
- [bisphenol A co-treated with Estradiol] results in increased expression of RPL27AL2 mRNA (PMID 26496021)
- [bisphenol A co-treated with Estradiol] results in decreased expression of RPL27L7 mRNA (PMID 26496021)
- [bisphenol A co-treated with Estradiol] results in decreased expression of RPL36AL mRNA (PMID 26496021)
- [bisphenol A co-treated with Estradiol] results in decreased expression of RPL7 mRNA (PMID 26496021)
- [bisphenol A co-treated with Estradiol] results in decreased expression of RPLP2 mRNA (PMID 26496021)
- [bisphenol A co-treated with Estradiol] results in decreased expression of RPS15 mRNA (PMID 26496021)
- [bisphenol A co-treated with Estradiol] results in decreased expression of RPS16 mRNA (PMID 26496021)
- [bisphenol A co-treated with Estradiol] results in increased expression of RPS6KA6 mRNA (PMID 26496021)
- [Estradiol co-treated with Progesterone co-treated with Methylnitrosourea] results in increased phosphorylation of RPS6KB1 protein (PMID 22465879)
- [bisphenol A co-treated with Estradiol] results in decreased expression of RPSA mRNA (PMID 26496021)
- [bisphenol A co-treated with Estradiol] results in decreased expression of RRAGD mRNA (PMID 26496021)
- [estradiol 3-benzoate co-treated with [Testosterone co-treated with Estradiol]] results in increased expression of RRM2 mRNA (PMID 32741896)
- [bisphenol A co-treated with Estradiol] results in decreased expression of RSL24D1 mRNA (PMID 26496021)
- [bisphenol A co-treated with Estradiol] results in increased expression of RSPH1 mRNA (PMID 26496021)
- [Testosterone co-treated with Estradiol] results in increased expression of RSPO2 mRNA (PMID 32741896)
- [estradiol 3-benzoate co-treated with [Testosterone co-treated with Estradiol]] results in increased expression of RT1-BB mRNA (PMID 32741896)
- [estradiol 3-benzoate co-treated with [Testosterone co-treated with Estradiol]] results in increased expression of RT1-CE10 mRNA (PMID 32741896)
- [estradiol 3-benzoate co-treated with [Testosterone co-treated with Estradiol]] results in decreased expression of RT1-CE11 mRNA (PMID 32741896)
- [estradiol 3-benzoate co-treated with [Testosterone co-treated with Estradiol]] results in increased expression of RT1-CE6 mRNA (PMID 32741896)
- [estradiol 3-benzoate co-treated with [Testosterone co-treated with Estradiol]] results in increased expression of RT1-DA mRNA (PMID 32741896)
- [estradiol 3-benzoate co-treated with [Testosterone co-treated with Estradiol]] results in increased expression of RT1-DB1 mRNA (PMID 32741896)
- [estradiol 3-benzoate co-treated with [Testosterone co-treated with Estradiol]] results in increased expression of RT1-DB2 mRNA (PMID 32741896)
- [estradiol 3-benzoate co-treated with [Testosterone co-treated with Estradiol]] results in increased expression of RT1-DOB mRNA (PMID 32741896)
- [estradiol 3-benzoate co-treated with [Testosterone co-treated with Estradiol]] results in increased expression of RT1-M2 mRNA (PMID 32741896)
- [estradiol 3-benzoate co-treated with [Testosterone co-treated with Estradiol]] results in increased expression of RT1-N3 mRNA (PMID 32741896)
- [estradiol 3-benzoate co-treated with [Testosterone co-treated with Estradiol]] results in increased expression of RT1-T24-1 mRNA (PMID 32741896)
- [estradiol 3-benzoate co-treated with [Testosterone co-treated with Estradiol]] results in increased expression of RT1-T24-3 mRNA (PMID 32741896)
- [estradiol 3-benzoate co-treated with [Testosterone co-treated with Estradiol]] results in increased expression of RTP3 mRNA (PMID 32741896)
- [estradiol 3-benzoate co-treated with [Testosterone co-treated with Estradiol]] results in increased expression of RUNX1 mRNA (PMID 32741896)
- [Estradiol co-treated with Plant Preparations] results in decreased expression of RUP2 mRNA (PMID 26945725)
- [estradiol 3-benzoate co-treated with [Testosterone co-treated with Estradiol]] results in increased expression of RXFP1 mRNA (PMID 32741896)
- [bisphenol A co-treated with Estradiol] results in decreased expression of RXRA mRNA (PMID 26496021)
- [estradiol 3-benzoate co-treated with [Testosterone co-treated with Estradiol]] results in increased expression of RXRG mRNA (PMID 32741896)
- [bisphenol A co-treated with Estradiol] results in increased expression of S100A10 mRNA (PMID 26496021)
- [estradiol 3-benzoate co-treated with [Testosterone co-treated with Estradiol]] results in increased expression of S100A14 mRNA (PMID 32741896)
- [bisphenol A co-treated with Estradiol] results in increased expression of S100A4 mRNA (PMID 26496021)
